Target family: SLC43 family of large neutral amino acid transporters
Class: transporter

Members:
1. L-type amino acid transporter 3: SLC43A1 (solute carrier family 43 member 1)
2. L-type amino acid transporter 4: SLC43A2 (solute carrier family 43 member 2)
3. Solute carrier family 43 member 3: SLC43A3 (solute carrier family 43 member 3)